G00006 (cpd29764) in ModelSEED biochemistry

Formed in:
- GDP-mannose + G10526 <=> GDP + G00006 (rxn31300, EC 2.4.1.131)
Consumed in:
- Dolichyl phosphate D-mannose + G00006 <=> Dolichyl phosphate + G10595 (rxn31303, EC 2.4.1.-)